Coronin 2A-dependent LXR transrepression pathway in macrophages
New wrestling rules of anti-inflammatory transrepression by oxysterol receptor LXR revealed. Eckardt Treuter. Cell Res. 2011 May;21(5):711-714. PMC3203674, F1

A coronin 2A-dependent LXR transrepression pathway in macrophages. LXR ligands can trigger either conventional activation of direct LXR target genes (e.g., Abca1, Abcg1) or alternative SUMOylation-dependent transrepression of LPS/TLR4 response genes (e.g., Nos2, Il1b, Ccl2). LXRs are specifically modified by SUMO-2/3 (SU) at the ligand-binding domain, which requires the common E2-conjugating enzyme UBC9 and the putative SUMO E3 ligase HDAC4. SUMOylated LXR enters the transrepression pathway by docking to the NCoR corepressor complex at the promoters of LPS/TLR4 response genes. Docking occurs via specific binding of SU to the C-terminal SIM of CORO2A, thereby preventing actin-dependent derepression and activation steps of inflammatory response genes. Transrepressive LXR can be “inactivated” by deSUMOylation, which requires a sequence of events that are initiated by activation of CaMKII (for example via TLR2 signaling), causing LXR phosphorylation and subsequent recruitment of the SUMO protease SENP3. LXR SUMOylation and the connected transrepression pathway are thus reversible and dynamically regulated in a signal-dependent manner. Highlighted (in red) are the uncovered new aspects of the transrepression pathway in mouse macrophages with an emphasis on the LXRβ subtype.

Candidate Homo sapiens genes, from OCR of the figure and alias matching: TLR4, HDAC3, JUN, SENP3, TLR2
